SH3D19 (SH3 domain containing 19)
Signalling relations curated in SPIKE. Organism: Homo sapiens.

- Interacts with: ADAM12 [PMID 15280379]; GRB2 (Y2H) [PMID 20936779]; CDC42 (Y2H) [PMID 20936779]